S-adenosyl-L-methionine biosynthesis in Bacillus thuringiensis (strain Al Hakam)

Class: Amino-acid biosynthesis

Sub-pathway: S-adenosyl-L-methionine from L-methionine
Step 1 of 1: S-adenosylmethionine synthase, gene metK (BALH_4340), UniProt A0RJZ7, EC 2.5.1.6
  L-methionine + ATP + H2O = S-adenosyl-L-methionine + phosphate + diphosphate [RHEA:21080]
  Cofactors: Mg(2+), K(+)
  Location: Cytoplasm
  Evidence for the pathway: by sequence model
